MNXR101235: Lecithin retinol acyltransferase

Reaction: Lysophosphatidylcholine (homo sapiens) + Fatty acid retinol = all-trans-retinol + phosphatidylcholine(1+)
Not balanced or not checked.
Compounds:
- Lysophosphatidylcholine (homo sapiens) (MNXM1108001; biggM:lpchol_hs), C9H20NO7P*, charge 1, SMILES [*]C(=O)OC[C@@H](O)COP(=O)(O)OCC[N+](C)(C)C
- Fatty acid retinol (MNXM6266; biggM:retfa)
- all-trans-retinol (MNXM1363773; chebi:17336), C20H30O, charge 0, SMILES CC1=C(/C=C/C(C)=C/C=C/C(C)=C/CO)C(C)(C)CCC1
- phosphatidylcholine(1+) (MNXM726687; chebi:49183), C10H19NO8P*2, charge 1, SMILES [*]C(=O)OCC(COP(=O)(O)OCC[N+](C)(C)C)OC([*])=O

The same reaction in each source database:
- BiGG LRAT (Lecithin retinol acyltransferase): Lysophosphatidylcholine (homo sapiens) + Fatty acid retinol = Phosphatidylcholine (homo sapiens) + All-trans-Retinol
